Kinetic measurements of one enzymatic reaction
Homo sapiens: enzyme, SLC22A2 (O15244). Source: Identification of the endogenous key substrates of the human organic cation transporter OCT2 and their implication in function of dopaminergic neurons (PMID 17460754).
  - forward direction; tissue kidney
Homo sapiens: enzyme, SLC22A1 (O15245). Source: Identification of the endogenous key substrates of the human organic cation transporter OCT2 and their implication in function of dopaminergic neurons (PMID 17460754).
  - forward direction; tissue liver
Homo sapiens: enzyme, SLC22A3 (O75751). Source: Identification of the endogenous key substrates of the human organic cation transporter OCT2 and their implication in function of dopaminergic neurons (PMID 17460754).
  - forward direction; tissue placenta

Reaction: (-)-Salsolinol <-> (-)-Salsolinol (SABIO-RK)